RHEA:33219: ent-kaurenoic acid monooxygenase

Enzyme classification: EC 1.14.14.107, ent-kaurenoic acid monooxygenase
Equation: ent-kaur-16-en-19-oate + 3 reduced [NADPH--hemoprotein reductase] + 3 O2 = gibberellin A12 + 3 oxidized [NADPH--hemoprotein reductase] + 4 H2O + 4 H(+)
Left side:
- ent-kaur-16-en-19-oate: CHEBI:57297; formula C20H29O2, charge -1; SMILES C=C1C[C@@]23CC[C@H]4[C@@](C)(CCC[C@@]4(C)C(=O)[O-])[C@@H]2CC[C@@H]1C3
- 3 x reduced [NADPH--hemoprotein reductase]: GENERIC:11964; reactive part FMNH2 (CHEBI:57618)
- 3 x O2 [dioxygen]: CHEBI:15379; formula O2, charge 0; SMILES O=O
Right side:
- gibberellin A12 [gibberellin A12(2−)]: CHEBI:58627; formula C20H26O4, charge -2; SMILES C=C1C[C@]23C[C@H]1CC[C@H]2[C@]1(C)CCC[C@@](C)(C(=O)[O-])[C@H]1[C@@H]3C(=O)[O-]
- 3 x oxidized [NADPH--hemoprotein reductase]: GENERIC:11965; reactive part FMN (CHEBI:58210)
- 4 x H2O [water]: CHEBI:15377; formula H2O, charge 0; SMILES O
- 4 x H(+) [hydron]: CHEBI:15378; formula H, charge 1; SMILES [H+]
Reaction SMILES (left to right): [H][C@]12CC[C@]34CC(=C)[C@H](CC[C@@]3([H])[C@]1(C)CCC[C@@]2(C)C(=O)[O-])C4.CC1=C(C)C=C2C(=C1)NC1=C(NC(=O)NC1=O)N2C[C@H](O)[C@H](O)[C@H](O)COP(=O)([O-])[O-].CC1=C(C)C=C2C(=C1)NC1=C(NC(=O)NC1=O)N2C[C@H](O)[C@H](O)[C@H](O)COP(=O)([O-])[O-].CC1=C(C)C=C2C(=C1)NC1=C(NC(=O)NC1=O)N2C[C@H](O)[C@H](O)[C@H](O)COP(=O)([O-])[O-].O=O.O=O.O=O>>[H][C@@]12CC[C@@H]3C[C@]1(CC3=C)[C@@H](C(=O)[O-])[C@@]1([H])[C@@]2(C)CCC[C@@]1(C)C(=O)[O-].CC1=C(C)C=C2C(=C1)/N=C1/C(=O)[N-]C(=O)N=C1N2C[C@H](O)[C@H](O)[C@H](O)COP(=O)([O-])[O-].CC1=C(C)C=C2C(=C1)/N=C1/C(=O)[N-]C(=O)N=C1N2C[C@H](O)[C@H](O)[C@H](O)COP(=O)([O-])[O-].CC1=C(C)C=C2C(=C1)/N=C1/C(=O)[N-]C(=O)N=C1N2C[C@H](O)[C@H](O)[C@H](O)COP(=O)([O-])[O-].[H]O[H].[H]O[H].[H]O[H].[H]O[H].[H+].[H+].[H+].[H+]
Status: approved, chemically balanced.
Gene Ontology function: GO:0051777 ent-kaurenoic acid monooxygenase activity
Cross-references: MetaCyc RXN-13189; KEGG R10067
Comment: Multi-step reaction RHEA:19241 + RHEA:22904 + RHEA:22700.

Enzymes curated in Swiss-Prot (4 proteins, 3 organisms):
- Arabidopsis thaliana (Mouse-ear cress): KAO1, Ent-kaurenoic acid oxidase 1 (O23051; physiological direction left-to-right; experimental; PMID:11172076); KAO2, Ent-kaurenoic acid oxidase 2 (Q9C5Y2; physiological direction left-to-right; experimental; PMID:11172076)
- Hordeum vulgare (Barley): KAO1, Ent-kaurenoic acid oxidase 1 (Q9AXH9; physiological direction left-to-right; experimental; PMID:11172076)
- Oryza sativa subsp. japonica (Rice): KAO, Ent-kaurenoic acid oxidase (Q5VRM7; physiological direction left-to-right; by similarity)

Literature: PMID:11172076
